triacylglycerol biosynthesis

Organism: Mus musculus
Source: MouseCyc (gene list; steps from MetaCyc)

Identifier: TRIGLSYN-PWY
Synonyms: triglyceride biosynthesis; Kennedy pathway; TAG biosynthesis
Pathway class: Fatty Acid and Lipid Biosynthesis
Linked pathways: a triacyl-sn-glycerol -> triacylglycerol degradation
Expected taxonomic range: Eukaryota

Reaction steps:
1. an acyl-CoA + sn-glycerol 3-phosphate => a 2-lysophosphatidate + coenzyme A (EC 2.3.1.15; RXN-1381)
2. an acyl-CoA + a 2-lysophosphatidate => a phosphatidate + coenzyme A (EC 2.3.1.51; RXN-1623)
3. H2O + a phosphatidate => phosphate + a 1,2-diacyl-sn-glycerol (EC 3.1.3.4; PHOSPHATIDATE-PHOSPHATASE-RXN)
   follows step 4
4. CTP + a 1,2-diacyl-sn-glycerol => CDP + a phosphatidate + H+ (EC 2.7.1.174; RXN-12959)
5. 2 1,2-diacyl-sn-glycerol <=> a triacyl-sn-glycerol + a 2-acylglycerol (EC 2.3.1; RXN-12383)
   follows step 3
6. a phosphatidylcholine + a 1,2-diacyl-sn-glycerol => a triacyl-sn-glycerol + a 2-lysophosphatidylcholine (EC 2.3.1.158; RXN-1641)
   follows step 3
7. a 1,2-diacyl-sn-glycerol + an acyl-CoA => a triacyl-sn-glycerol + coenzyme A (EC 2.3.1.20; DIACYLGLYCEROL-O-ACYLTRANSFERASE-RXN)
   follows step 3

Genes (19): Plpp3, Plpp2, Plpp1, Plppr4, BC005764, BC018242, Dgat2, Dgat1, Gpam, Gpat2, Lpcat4, Agpat2, Gpat4, Agpat5, Agpat3, Agpat4, Agpat1, Gpat3, Lclat1
